Type: protein
Organism: Homo sapiens

Targets:
1. [this protein] up-regulates the quantity of α-D-glucose (small molecule) by chemical modification. PMID 12093795
2. [this protein] down-regulates the quantity of alpha-D-glucose 6-phosphate(2-) (small molecule) by chemical modification. PMID 12093795

Regulator: G6PC2
Identifier: Q9NQR9
Protein name: Glucose-6-phosphatase 2